EC 3.4.21.B7: mannan-binding lectin-associated serine protease 1 (BRENDA) (part 1 of 3)
Reaction: endopeptidase activity. It triggers the activation of complement cascade by activating the C4 and C2 components. It activates the C4 component by cleaving the alpha-chain of C4
Class: Hydrolases > Acting on peptide bonds (peptidases) > Serine endopeptidases
Synonyms: mannan-binding lectin-associated serine protease, mannan-binding lectin-associated serine protease-1, mannose-binding lectin-associated serine protease, MASP-1, MASP1, MBL-associated serine protease, MBL-associated serine protease 1, MBL-associated serine protease-1, MBL-MASP, P100, Ra-reactive factor, RaRF, S01.198

Protein:
- Mus musculus, Homo sapiens, Rattus norvegicus, Branchiostoma belcheri, Halocynthia roretzi, Lethenteron camtschaticum, Xenopus laevis, Ctenopharyngodon idella, Oreochromis niloticus [Takahashi 1993, Matsushita 1995, Feinberg 2003, Matsushita 1998, Chen 2001, Rossi 2001, Ogata 1995, Thielens 2001, Chen 2004, Sorensen 2005, Schwaeble 2004, Zundel 2004, Mayilyan 2006, Brown 2007, Moller-Kristensen 2007, Gulla 2010, Kocsis 2010, Banda 2011, Dobo 2011, Gingras 2011, Dang 2017, Mu 2019]
- MASP1 (P48740); Homo sapiens, Mus musculus [Takada 1993, Matsushita 2000, Ambrus 2003, Dobo 2008, Krarup 2008, Teillet 2008, Gal 2009, Thiel 2012, Heja 2012, Degn 2013a, Degn 2014, Parej 2014, Megyeri 2014, Dobo 2014, Jenny 2015a, Hess 2012, Jani 2014, Degn 2013b, Jenny 2015b, Oroszlan 2016, Jenny 2015c, Jani 2016, Jenny 2015d]
- Masp1 (P98064); Mus musculus [Takahashi 2008, Sekine 2013, La Bonte 2012]
- Masp1 (P98064) (BALB/c); Mus musculus, Mus musculus BALB/c [Takayama 1994]
- Masp1 (Q8CHN8); Rattus norvegicus [Nan 2017]

Natural substrates and products:
- MASP-1 cannot cleave complement component C4, recombinant MASP-1 does not activate plasma prekallikrein; Homo sapiens [Dobo 2011]
- MASP-1 contributes to the activation of the lectin pathway, probably through the activation of MASP-2; Mus musculus [Takahashi 2008]
- MASP-1 shows no activity toward complement C4. MASP-1 collaborates with MASP-2 in the generation of C3 convertase, a process observable at high serum concentration, but not at low serum concentration; Homo sapiens [Moller-Kristensen 2007]
- MBL-MASP complexes, bound to mannan-agarose, generate clots when incubated with calcified plasma or purified fibrinogen and factor XIII; Homo sapiens [Gulla 2010]
- complexes with mannose-binding lectin in the presence of Ca2+, involved in activation of complement cascade; Homo sapiens [Thielens 2001]
- involved in activation of complement cascade; Mus musculus, Homo sapiens [Takahashi 1993, Takada 1993, Ogata 1995]
- involved in activation of complement cascade, circulates as a complex with mannose-binding protein, minimal functional unit for complement activation is a MASP homodimer bound to two mannose-binding protein trimeric subunits; Rattus norvegicus [Feinberg 2003]
- involved in activation of complement cascade, circulates in serum complexed with mannose-binding protein; Homo sapiens [Matsushita 1995]
- involved in activation of complement cascade, enzyme is complexed with the mannose-binding protein; Mus musculus, Mus musculus BALB/c [Takayama 1994]
- involved in activation of complement cascade, forms a complex with mannose-binding lectin; Mus musculus, Homo sapiens [Matsushita 1998]
- involved in activation of complement cascade, smallest functional unit for complement activation consists of serum mannose-binding protein dimers bound to MASP-1 homodimers; Homo sapiens [Chen 2001]
- involved in innate immunity; Homo sapiens [Rossi 2001]
- complement component C2 + H2O -> ?; Rattus norvegicus, Homo sapiens, Mus musculus [Chen 2004, Kocsis 2010, Banda 2011, Gingras 2011, Hess 2012]
- complement component C2 + H2O -> ? (a complement substrate, activation); Homo sapiens [Dobo 2014]
- complement component C3 + H2O -> ?; Homo sapiens [Kocsis 2010]
- factor D zymogen + H2O -> mature factor D + ?; Mus musculus [Sekine 2013]
- factor XIII + H2O -> ?; Homo sapiens [Kocsis 2010]
- factor XIII + H2O -> factor XIIIa + ?; Homo sapiens [Gulla 2010]
- Fibrinogen + H2O -> ?; Homo sapiens [Kocsis 2010]
- fibrinogen + H2O -> fibrin + ?; Homo sapiens [Gulla 2010]
- fibrinogen + H2O -> fibrin + ? (MASP-1-induced fibrin formation and activation is thrombin-dependent, in plasma environment fibrin formation is not directly induced by MASP-1 in the absence of prothrombin); Homo sapiens [Hess 2012]
- fibrinogen + H2O -> fibrin + ? (a noncomplement substrate, activation); Homo sapiens [Dobo 2014]
- high-molecular weight kininogen + H2O -> bradykinin + ? (a noncomplement substrate, activation); Homo sapiens [Dobo 2014]
- kininogen + H2O -> bradykinin + ?; Homo sapiens [Dobo 2011]
- low-molecular-weight kininogen + H2O -> ? (the cleavage rate of low-molecular-weight kininogen by MASP-1 is about 5times lower than that of kininogen); Homo sapiens [Dobo 2011]
- MASP-2 zymogen + H2O -> mature MASP-2 + ? (MASP-2 is a key enzyme that cleaves C4 and C2 to assemble a C3 convertase); Mus musculus [Sekine 2013]
- MASP-3 zymogen + H2O -> mature MASP-3 + ?; Mus musculus [Sekine 2013]
- pro-factor D + H2O -> factor D + ?; Homo sapiens, Mus musculus [Degn 2014]
- proform coagulation factor XIII + H2O -> mature coagulation factor XIII + ? (a noncomplement substrate, activation); Homo sapiens [Dobo 2014]
- proform factor XIII + H2O -> mature factor XIII + ? (activation); Homo sapiens [Hess 2012]
- proform mannan-binding lectin-associated serine protease 1 + H2O -> mature mannan-binding lectin-associated serine protease 1 + ? (autocatalytic cleavage, a complement substrate, activation); Homo sapiens [Dobo 2014, Degn 2013b]
- proform mannan-binding lectin-associated serine protease 2 + H2O -> mature mannan-binding lectin-associated serine protease 2 + ? (a complement substrate, activation); Homo sapiens [Dobo 2014, Degn 2013b]
- proform mannan-binding lectin-associated serine protease 2 + H2O -> mature mannan-binding lectin-associated serine protease 2 + ? (enzyme MASP-1 is the main activator of MASP-2); Homo sapiens [Jenny 2015a]
- proform mannan-binding lectin-associated serine protease 3 + H2O -> mature mannan-binding lectin-associated serine protease 3 + ? (a complement substrate, activation); Homo sapiens [Dobo 2014]
- proform protease activated receptor 4 + H2O -> mature protease activated receptor 4 + ? (activation); Homo sapiens [Jenny 2015a]
- proform thrombin-activatable fibrinolysis inhibitor + H2O -> mature thrombin-activatable fibrinolysis inhibitor + ? (activation); Homo sapiens [Hess 2012]
- protease activated receptor 4 + H2O -> ? (PAR4, a noncomplement substrate, activation); Homo sapiens [Dobo 2014]
- protease-activated receptor 4 + H2O -> ?; Homo sapiens [Kocsis 2010]
- Protein + H2O -> ?; Mus musculus, Homo sapiens, Rattus norvegicus, Mus musculus BALB/c [Takahashi 1993, Takada 1993, Matsushita 1995, Feinberg 2003, Matsushita 1998, Chen 2001, Rossi 2001, Takayama 1994, Ogata 1995, Thielens 2001]
- prothrombin + H2O -> thrombin + ?; Homo sapiens [Gulla 2010]
- prothrombin + H2O -> thrombin + ? (a noncomplement substrate, activation); Homo sapiens [Dobo 2014]
- prothrombin + H2O -> thrombin + ? (activation); Homo sapiens [Hess 2012]
- prothrombin + H2O -> thrombin a + ? (enzyme MASP-1 cleaves prothrombinat three cleavage sites, MASP-1 gives rise to an alternative active form of thrombin by cleaving at the cleavage site R393); Homo sapiens [Jenny 2015a]

Substrates and products:
- autoactivation by cleavage of R448-/-I449. The enzyme is relatively unspecific; Homo sapiens [Gal 2009]
- complement component C4, similar to C3, is basically resistant to the proteolytic activity of MASP-1. MASP-1 shows extreme Arg selectivity; Homo sapiens [Ambrus 2003]
- no activity with complement C4; Homo sapiens [Rossi 2001]
- no activity with complement component C4. Direct activation of C3 convertase by MASP-1 occurs with very low catalytic efficiency and is not of physiological relevance; Homo sapiens [Hess 2012]
- no cleavage of complement C4 and N-alpha-carbobenzoxy-L-lysine p-nitropenhyl ester; Rattus norvegicus [Chen 2004]
- no cleavage of complement C4 by purified MASP-1; Homo sapiens [Schwaeble 2004]
- no digestion of complement component C4; Homo sapiens [Matsushita 2000]
- no substrate: complement factor D; Homo sapiens [Oroszlan 2016]
- the enzyme MASP-1 shows a more relaxed substrate specificity. MASP-1 zymogen is fairly active on small substrates, and itautoactivates rapidly due to its relatively fast zymogen autoacti-vation step; Homo sapiens [Dobo 2014]
- alpha-chain of complement C3 + H2O -> ?; Mus musculus [Ogata 1995]
- alpha-chain of complement C4 + H2O -> ? (preferred substrate); Mus musculus [Ogata 1995]
- antithrombin + H2O -> ? (cleavage at R425-/-S425); Homo sapiens [Gal 2009]
- benzoyl-L-arginine p-nitroanilide + H2O -> benzoyl-L-arginine + 4-nitroaniline; Rattus norvegicus [Chen 2004]
- benzyloxycarbonyl-Val-Pro-Arg-7-amido-4-methylcoumarin + H2O -> benzyloxycarbonyl-Val-Pro-Arg + 7-amino-4-methylcoumarin; Homo sapiens [Brown 2007]
- C1-inhibitor + H2O -> ? (cleavage at R466-/-T467); Homo sapiens [Gal 2009]
- complement component C2 + H2O -> ?; Homo sapiens [Rossi 2001, Matsushita 2000, Sorensen 2005, Schwaeble 2004, Brown 2007, Dobo 2014]
- complement component C2 + H2O -> ? (activates complement C2); Homo sapiens [Matsushita 1998]
- complement component C2 + H2O -> ? (cleavage at R243-/-K244); Homo sapiens [Gal 2009]
- complement component C2 + H2O -> ? (digested by the MASP-1 CCP1-CCP2-SP fragment at a moderate rate); Homo sapiens [Ambrus 2003]
- complement component C2 + H2O -> complement component C2b + ?; Homo sapiens [Moller-Kristensen 2007]
- complement component C3 + H2O -> ?; Homo sapiens, Mus musculus [Rossi 2001, Schwaeble 2004]
- complement component C3 + H2O -> ? (cleavage with appearance of the alpha-chain); Homo sapiens [Matsushita 2000]
- complement component C3 + H2O -> ? (cleavage with low efficiency); Homo sapiens [Sorensen 2005]
- complement component C3 + H2O -> complement component C3a + complement component C3b (activates complement C3); Homo sapiens [Matsushita 1998]
- complement component C3 + H2O -> complement component C3b + ?; Homo sapiens [Moller-Kristensen 2007]
- complement component C3i + H2O -> ?; Homo sapiens [Dobo 2014]
- complement component C3i + H2O -> ? (cleavage of intact C3i (C3 with a reacted thiolester bond) by the MASP-1 CCP1-CCP2-SP fragment with a low but significant efficiency); Homo sapiens [Ambrus 2003]
- complement-activating component of Ra-reactive factor + H2O -> ? (cleavage at Arg448-/-Ile449); Homo sapiens [Ambrus 2003]
- D-Phe-Pip-Arg-4-nitroanilide + H2O -> D-Phe-Pip-Arg + 4-nitroaniline (a chromogenic thrombin substrate, recombinant human mannose-binding lectin alone fails to cleave the substrate, but cleavage is restored when the recombinant enzyme MASP-1 is added to either MASP-1/-3 KO sera or rhMBL); Mus musculus [La Bonte 2012]
- factor XIII + H2O -> ? (cleavage at R38-/-G39); Homo sapiens [Gal 2009]
- factor XIII A-chain + H2O -> ? (catalytic activity for factor XIII and fibrinogen cleavage is much lower than that of thrombin); Homo sapiens [Krarup 2008]
- Fibrinogen + H2O -> ? (rMASP1 cleavage of fibrinogen leads to the release of the proinflammatory peptide fibrinopeptide B. Catalytic activity for factor XIII and fibrinogen cleavage is much lower than that of thrombin); Homo sapiens [Krarup 2008]
- fibrinogen + H2O -> fibrin + ?; Homo sapiens [Dobo 2014]
- fibrinogen + H2O -> fibrin + ? (low activity); Homo sapiens [Hess 2012]
- fibrinogen beta-chain + H2O -> ? (cleavage at R44-/-G45 and other sites); Homo sapiens [Gal 2009]
- kininogen + H2O -> kinin + ?; Homo sapiens [Dobo 2014]
- L-lysine thiobenzyl ester + H2O -> ? (C3647); Homo sapiens [Kocsis 2010]
- MASP-2 zymogen + H2O -> mature MASP-2 + ?; Mus musculus [Sekine 2013]
- MASP1 mannan-binding lectin serine protease 1 isoform 1 precursor + H2O -> ? (autodegradation pattern of the MASP-1 CCP1-CCP2-SP fragment. Cleavage occurs at the Arg504-Asp505 bond, which results in the removal of a 6000 Da fragment from the active enzyme. The autolysis of the MASP-1 CCP1-CCP2-SP fragment causes the loss of its enzymatic activity due to the removal of the histidine from the catalytic triad); Homo sapiens [Ambrus 2003]
- N-carbobenzoxy-L-alanine-4-nitrophenyl ester + H2O -> ?; Mus musculus [Ogata 1995]
- N-carbobenzoxy-L-lysine-4-nitrophenyl ester + H2O -> N-carbobenzoxy-L-Lys + 4-nitrophenol; Mus musculus [Ogata 1995]
- N-carbobenzoxy-L-tyrosine-4-nitrophenyl ester + H2O -> ?; Mus musculus [Ogata 1995]
- N-carboxybenzyloxyglycine-L-arginine thiobenzyl ester + H2O -> ?; Homo sapiens [Rossi 2001]
- Nalpha-benzoyl-L-arginine ethyl ester + H2O -> ?; Homo sapiens [Rossi 2001]
- PAR4 + H2O -> ?; Homo sapiens [Dobo 2014]
- proform coagulation factor XIII + H2O -> mature coagulation factor XIII + ?; Homo sapiens [Dobo 2014]
- proform factor XIII + H2O -> mature factor XIII + ? (the Val34 variant is a better substrate than the Leu34 variant); Homo sapiens [Hess 2012]
- proform mannan-binding lectin-associated serine protease 1 + H2O -> mature mannan-binding lectin-associated serine protease 1 + ? (autocatalytic cleavage); Homo sapiens [Dobo 2014]
- proform mannan-binding lectin-associated serine protease 2 + H2O -> mature mannan-binding lectin-associated serine protease 2 + ?; Homo sapiens [Dobo 2014]
- proform mannan-binding lectin-associated serine protease 2 + H2O -> mature mannan-binding lectin-associated serine protease 2 + ? (activation); Homo sapiens [Jenny 2015a]
- proform mannan-binding lectin-associated serine protease 3 + H2O -> mature mannan-binding lectin-associated serine protease 3 + ?; Homo sapiens [Dobo 2014]
- proform thrombin-activatable fibrinolysis inhibitor + H2O -> mature thrombin-activatable fibrinolysis inhibitor + ?; Homo sapiens [Hess 2012]
- protease activated receptor 4 + H2O -> ? (cleavage at R47-/-G48); Homo sapiens [Gal 2009]
- prothrombin + H2O -> thrombin +; Homo sapiens [Jenny 2015d]
- prothrombin + H2O -> thrombin + ?; Homo sapiens [Dobo 2014, Hess 2012]
- prothrombin + H2O -> thrombin a + ? (enzyme MASP-1 cleaves prothrombinant three cleavage sites); Homo sapiens [Jenny 2015a]
- Val-Pro-Arg-4-methylcoumarin-7-amide + H2O -> ?; Homo sapiens [Mayilyan 2006]

Metals and ions:
- Ca2+ (provides binding of MASP-1 to immobilized mannan-binding lectin and L-ficolin/P35); Homo sapiens [Zundel 2004]
- Ca2+ (required); Homo sapiens [Gingras 2011]
- Ca2+ (required, enzyme-bound); Homo sapiens [Parej 2014, Megyeri 2014, Degn 2013b]
- Ca2+ (required, enzyme-bound, structure overview); Homo sapiens [Dobo 2014]

Activators (+):
- ficolin; Homo sapiens [Gulla 2010]
- mannan-binding lectin; Homo sapiens [Brown 2007, Moller-Kristensen 2007]
- mannose-binding lectin; Homo sapiens [Gulla 2010]

Inhibitors (-):
- MASP-1 is not inhibited by sunflower MASP inhibitor-2; Homo sapiens [Kocsis 2010]
- hirudin does not inhibit MASP-1; Homo sapiens [Gulla 2010]
- no inhibition by Schistocerca gregaria protease inhibitor-2, SGMI-2, and sunflower MASP inhibitor-2, SFMI-2, but slight inhibition by inhibitor mutants, overview; Schistocerca gregaria protease inhibitor-2 variant VCTKLWCN is specific for isoform MASP-2 and not inhibitory for isoform MASP-1; Homo sapiens [Heja 2012]
- ACTRKLCW (a Schistocerca gregaria protease inhibitor-1 P4-P4' sequence mutant); Homo sapiens [Heja 2012]
- alpha-2-Macroglobulin; Homo sapiens [Sorensen 2005]
- alpha2-Macroglobulin (may be a physiological inhibitor, 1-3fold molar excess, forms a stable complex with the enzyme); Homo sapiens [Ambrus 2003]
- antithrombin (the inhibitor is not specific for MASP-1 versus MASP-2); Homo sapiens [Dobo 2014]
- antithrombin III (inhibitory in the presence of heparin on activity of MASP-1); Homo sapiens [Sorensen 2005]
- C1 inhibitor (C1INH, a serine protease inhibitor); Homo sapiens [Degn 2013b]
- C1 inhibitor (abolishes activity at a 1:1 inhibitor:protease concentration); Homo sapiens [Rossi 2001]
- C1 inhibitor (inhibited in a dose-dependent manner); Homo sapiens [Matsushita 2000]
- C1 inhibitor (inhibitory in the presence of heparin on activity of MASP-1); Homo sapiens [Sorensen 2005]
- C1-inhibitor; Homo sapiens [Schwaeble 2004, Dobo 2011]
- C1-inhibitor (completely blocks enzyme activity, 1-3fold molar excess, forms a stable complex with the enzyme); Homo sapiens [Ambrus 2003]
- C1-inhibitor (forms a complex with MASP-1); Homo sapiens [Matsushita 1998]
- cyclic GICSRSLPPICIPD; Homo sapiens [Kocsis 2010]
- EDTA (inhibits binding of MASP-1 to immobilized mannan-binding lectin and L-ficolin/P35, when substituted for Ca2+); Homo sapiens [Zundel 2004]
- GICSRSLPPICIPD; Homo sapiens [Kocsis 2010]
- lectin pathway C1-inhibitor (the inhibitor is not specific for MASP-1 versus MASP-2); Homo sapiens [Dobo 2014]
- MCTRKLCW (a Schistocerca gregaria protease inhibitor-1 P4-P4' sequence mutant); Homo sapiens [Heja 2012]
- MCTRKLCY (a Schistocerca gregaria protease inhibitor-1 P4-P4' sequence mutant); Homo sapiens [Heja 2012]
- pefabloc (i.e. 4-(2-aminoethyl)-benzenesulphonyl fluoride); Homo sapiens [Gulla 2010]
- plasmaprotease C1-inhibitor; Homo sapiens [Jani 2014]
- Schistocerca gregaria protease inhibitor-1 (SGMI-1, sequence P4-P4' is FCTRKLCY, the structure of the MASP-1-SGMI-1 complex does not support the induced fit or conformational selection substrate-binding model, structure analysis, detailed overview); Homo sapiens [Heja 2012]
- Schistocerca gregaria protease inhibitor-1 (SGMI-1, specific inhibition of MASP-1 isozyme); Homo sapiens [Dobo 2014]
- Schistocerca gregaria protease inhibitor-2 variant FCTRKLCY (randomization of positions P4, P2, P1, P1', P2', and P4' of the protease binding loop while keeping the structurally indispensable Cys at P3 and P3' leads to monospecific MASP inhibitors. Inhibitor variant FCTRKLCY is specific for isoform MASP-1, treatment completely blocks the lectin pathway activation, demonstrating that MASP-1 is not an auxiliary but an essential pathway component); Homo sapiens [Heja 2012]
- SGMI-1 (selective MASP-1 inhibitor, based on the Schistocerca gregaria protease inhibitor scaffold); Homo sapiens [Jenny 2015c]
- sunflower MASP inhibitor-1 (SFMI-1, sequence P4-P4' is ICSRSLPP); Homo sapiens [Heja 2012]
- VCTRLWCE (a sunflower MASP inhibitor-2 P4-P4' sequence mutant, only slight inhibition); Homo sapiens [Heja 2012]
- VCTRLWCN (a sunflower MASP inhibitor-2 P4-P4' sequence mutant, only slight inhibition); Homo sapiens [Heja 2012]
- VCTRLYCN (a sunflower MASP inhibitor-2 P4-P4' sequence mutant, only slight inhibition); Homo sapiens [Heja 2012]

References:
[Takahashi 1993] Takahashi, A.; Takayama, Y.; Hatsuse, H.; Kawakami, M. Presence of a serine protease in the complement-activating component of the complement-dependent bactericidal factor, RaRF, in mouse serum (1993), Biochem. Biophys. Res. Commun., 190, 681-687.
[Takada 1993] Takada, F.; Takayama, Y.; Hatsuse, H.; Kawakami, M. A new member of the C1s family of complement proteins found in a bactericidal factor, Ra-reactive factor, in human serum (1993), Biochem. Biophys. Res. Commun., 196, 1003-1009.
[Matsushita 1995] Matsushita, M.; Ezekowitz, R.A.; Fujita, T. The Gly-54--Asp allelic form of human mannose-binding protein (MBP) fails to bind MBP-associated serine protease (1995), Biochem. J., 311, 1021-1023.
[Feinberg 2003] Feinberg, H.; Uitdehaag, J.C.M.; Davies, J.M.; Wallis, R.; Drickamer, K.; Weis, W.I. Crystal structure of the CUB1-EGF-CUB2 region of mannose-binding protein associated serine protease-2 (2003), EMBO J., 22, 2348-2359.
[Matsushita 1998] Matsushita, M.; Endo, Y.; Fujita, T. MASP1 (MBL-associated serine protease 1) (1998), Immunobiology, 199, 340-347.
[Chen 2001] Chen, C.B.; Wallis, R. Stoichiometry of complexes between mannose-binding protein and its associated serine proteases. Defining functional units for complement activation (2001), J. Biol. Chem., 276, 25894-25902.
[Rossi 2001] Rossi, V.; Cseh, S.; Bally, I.; Thielens, N.M.; Jensenius, J.C.; Arlaud, G.J. Substrate specificities of recombinant mannan-binding lectin-associated serine proteases-1 and -2 (2001), J. Biol. Chem., 276, 40880-40887.
[Takayama 1994] Takayama, Y.; Takada, F.; Takahashi, A.; Kawakami, M. A 100-kDa protein in the C4-activating component of Ra-reactive factor is a new serine protease having module organization similar to C1r and C1s (1994), J. Immunol., 152, 2308-2316.
[Ogata 1995] Ogata, R.T.; Low, P.J.; Kawakami, M. Substrate specificities of the protease of mouse serum Ra-reactive factor (1995), J. Immunol., 154, 2351-2357.
[Matsushita 2000] Matsushita, M.; Thiel, S.; Jensenius, J.C.; Terai, I.; Fujita, T. Proteolytic activities of two types of mannose-binding lectin-associated serine protease (2000), J. Immunol., 165, 2637-2642.
[Thielens 2001] Thielens, N.M.; Cseh, S.; Thiel, S.; Vorup-Jensen, T.; Rossi, V.; Jensenius, J.C.; Arlaud, G.J. Interaction properties of human mannan-binding lectin (MBL)-associated serine proteases-1 and -2, MBL-associated protein 19, and MBL (2001), J. Immunol., 166, 5068-5077.
[Ambrus 2003] Ambrus, G.; Gal, P.; Kojima, M.; Szilagyi, K.; Balczer, J.; Antal, J.; Graf, L.; Laich, A.; Moffatt, B.E.; Schwaeble, W.; Sim, R.B.; Zavodszky, P. Natural substrates and inhibitors of mannan-binding lectin-associated serine protease-1 and -2: a study on recombinant catalytic fragments (2003), J. Immunol., 170, 1374-1382.
[Chen 2004] Chen, C.B.; Wallis, R. Two mechanisms for mannose-binding protein modulation of the activity of its associated serine proteases (2004), J. Biol. Chem., 279, 26058-26065.
[Sorensen 2005] Sorensen, R.; Thiel, S.; Jensenius, J.C. Mannan-binding-lectin-associated serine proteases, characteristics and disease associations (2005), Semin. Immunopathol., 27, 299-319.
[Schwaeble 2004] Schwaeble, W.J.; Stover, C.; Reid, K.B. Mannan-binding lectin-associated serine proteases (2004), Handbook of Proteolytic Enzymes(Barrett,A. J. ,Rawlings,N. D. ,Woessner,J. F. ,Eds. )Academic Press, 2, 1623-1627.
[Zundel 2004] Zundel, S.; Cseh, S.; Lacroix, M.; Dahl, M.R.; Matsushita, M.; Andrieu, J.P.; Schwaeble, W.J.; Jensenius, J.C.; Fujita, T.; Arlaud, G.J.; Thielens, N.M. Characterization of recombinant mannan-binding lectin-associated serine protease (MASP)-3 suggests an activation mechanism different from that of MASP-1 and MASP-2 (2004), J. Immunol., 172, 4342-4350.
[Mayilyan 2006] Mayilyan, K.R.; Presanis, J.S.; Arnold, J.N.; Hajela, K.; Sim, R.B. Heterogeneity of MBL-MASP complexes (2006), Mol. Immunol., 43, 1286-1292.
[Brown 2007] Brown, K.S.; Keogh, M.J.; Tagiuri, N.; Grainge, M.J.; Presanis, J.S.; Ryder, S.D.; Irving, W.L.; Ball, J.K.; Sim, R.B.; Hickling, T.P. Severe fibrosis in hepatitis C virus-infected patients is associated with increased activity of the mannan-binding lectin (MBL)/MBL-associated serine protease 1 (MASP-1) complex (2007), Clin. Exp. Immunol., 147, 90-98.
[Moller-Kristensen 2007] Moller-Kristensen, M.; Thiel, S.; Sjoeholm, A.; Matsushita, M.; Jensenius, J.C. Cooperation between MASP-1 and MASP-2 in the generation of C3 convertase through the MBL pathway (2007), Int. Immunol., 19, 141-149.
[Dobo 2008] Dobo, J.; Harmat, V.; Sebestyen, E.; Beinrohr, L.; Zavodszky, P.; Gal, P. Purification, crystallization and preliminary X-ray analysis of human mannose-binding lectin-associated serine protease-1 (MASP-1) catalytic region (2008), Acta Crystallogr. Sect. F, 64, 781-784.
[Krarup 2008] Krarup, A.; Gulla, K.C.; Gal, P.; Hajela, K.; Sim, R.B. The action of MBL-associated serine protease 1 (MASP1) on factor XIII and fibrinogen (2008), Biochim. Biophys. Acta, 1784, 1294-1300.
[Teillet 2008] Teillet, F.; Gaboriaud, C.; Lacroix, M.; Martin, L.; Arlaud, G.J.; Thielens, N.M. Crystal structure of the CUB1-EGF-CUB2 domain of human MASP-1/3 and identification of its interaction sites with mannan-binding lectin and ficolins (2008), J. Biol. Chem., 283, 25715-25724.
[Takahashi 2008] Takahashi, M.; Iwaki, D.; Kanno, K.; Ishida, Y.; Xiong, J.; Matsushita, M.; Endo, Y.; Miura, S.; Ishii, N.; Sugamura, K.; Fujita, T. Mannose-binding lectin (MBL)-associated serine protease (MASP)-1 contributes to activation of the lectin complement pathway (2008), J. Immunol., 180, 6132-6138.
[Gal 2009] Gal, P.; Dobo, J.; Zavodszky, P.; Sim, R.B. Early complement proteases: C1r, C1s and MASPs. A structural insight into activation and functions (2009), Mol. Immunol., 46, 2745-2752.
[Gulla 2010] Gulla, K.C.; Gupta, K.; Krarup, A.; Gal, P.; Schwaeble, W.J.; Sim, R.B.; OConnor, C.D.; Hajela, K. Activation of mannan-binding lectin-associated serine proteases leads to generation of a fibrin clot (2010), Immunology, 129, 482-495.
[Kocsis 2010] Kocsis, A.; Kekesi, K.A.; Szasz, R.; Vegh, B.M.; Balczer, J.; Dobo, J.; Zavodszky, P.; Gal, P.; Pal, G. Selective inhibition of the lectin pathway of complement with phage display selected peptides against mannose-binding lectin-associated serine protease (MASP)-1 and -2: significant contribution of MASP-1 to lectin pathway activation (2010), J. Immunol., 185, 4169-4178.
[Banda 2011] Banda, N.K.; Takahashi, M.; Takahashi, K.; Stahl, G.L.; Hyatt, S.; Glogowska, M.; Wiles, T.A.; Endo, Y.; Fujita, T.; Michael Holers, V.; Arend, W.P. Mechanisms of mannose-binding lectin-associated serine proteases-1/3 activation of the alternative pathway of complement (2011), Mol. Immunol., 49, 281-289.
[Dobo 2011] Dobo, J.; Major, B.; Kekesi, K.A.; Szabo, I.; Megyeri, M.; Hajela, K.; Juhasz, G.; Zavodszky, P.; Gal, P. Cleavage of kininogen and subsequent bradykinin release by the complement component: mannose-binding lectin-associated serine protease (MASP)-1 (2011), PLoS ONE, 6, e20036.
[Gingras 2011] Gingras, A.R.; Girija, U.V.; Keeble, A.H.; Panchal, R.; Mitchell, D.A.; Moody, P.C.; Wallis, R. Structural basis of mannan-binding lectin recognition by its associated serine protease MASP-1: implications for complement activation (2011), Structure, 19, 1635-1643.
[Sekine 2013] Sekine, H.; Takahashi, M.; Iwaki, D.; Fujita, T. The role of MASP-1/3 in complement activation (2013), Adv. Exp. Med. Biol., 735, 41-53.
[Thiel 2012] Thiel, S.; Jensen, L.; Degn, S.E.; Nielsen, H.J.; Gal, P.; Dobo, J.; Jensenius, J.C. Mannan-binding lectin (MBL)-associated serine protease-1 (MASP-1), a serine protease associated with humoral pattern-recognition molecules: normal and acute-phase levels in serum and stoichiometry of lectin pathway components (2012), Clin. Exp. Immunol., 169, 38-48.
[Heja 2012] Heja, D.; Harmat, V.; Fodor, K.; Wilmanns, M.; Dobo, J.; Kekesi, K.A.; Zavodszky, P.; Gal, P.; Pal, G. Monospecific inhibitors show that both mannan-binding lectin-associated serine protease-1 (MASP-1) and -2 are essential for lectin pathway activation and reveal structural plasticity of MASP-2 (2012), J. Biol. Chem., 287, 20290-20300.
[La Bonte 2012] La Bonte, L.; Pavlov, V.; Tan, Y.; Takahashi, K.; Takahashi, M.; Banda, N.; Zou, C.; Fujita, T.; Stahl, G. Mannose-binding lectin-associated serine protease-1 is a significant contributor to coagulation in a murine model of occlusive thrombosis (2012), J. Immunol., 188, 885-891.
[Degn 2013a] Degn, S.E.; Jensen, L.; Olszowski, T.; Jensenius, J.C.; Thiel, S. Co-complexes of MASP-1 and MASP-2 associated with the soluble pattern-recognition molecules drive lectin pathway activation in a manner inhibitable by MAp44 (2013), J. Immunol., 191, 1334-1345.
[Degn 2014] Degn, S.; Jensenius, J.; Thiel, S. The pro-factor D cleaving activity of MASP-1/-3 is not required for alternative pathway function (2014), J. Immunol., 192, 5447-5448.
[Parej 2014] Parej, K.; Hermann, A.; Donath, N.; Zavodszky, P.; Gal, P.; Dobo, J. Dissociation and re-association studies on the interaction domains of mannan-binding lectin (MBL)-associated serine proteases, MASP-1 and MASP-2, provide evidence for heterodimer formation (2014), Mol. Immunol., 59, 1-9.
[Megyeri 2014] Megyeri, M.; Jani, P.K.; Kajdacsi, E.; Dobo, J.; Schwaner, E.; Major, B.; Rigo, J.; Zavodszky, P.; Thiel, S.; Cervenak, L.; Gal, P. Serum MASP-1 in complex with MBL activates endothelial cells (2014), Mol. Immunol., 59, 39-45.
[Dobo 2014] Dobo, J.; Schroeder, V.; Jenny, L.; Cervenak, L.; Zavodszky, P.; Gal, P. Multiple roles of complement MASP-1 at the interface of innate immune response and coagulation (2014), Mol. Immunol., 61, 69-78.
[Jenny 2015a] Jenny, L.; Dobo, J.; Gal, P.; Schroeder, V. MASP-1 of the complement system promotes clotting via prothrombin activation (2015), Mol. Immunol., 65, 398-405.
[Hess 2012] Hess, K.; Ajjan, R.; Phoenix, F.; Dobo, J.; Gal, P.; Schroeder, V. Effects of MASP-1 of the complement system on activation of coagulation factors and plasma clot formation (2012), PLoS ONE, 7, e35690.
[Jani 2014] Jani, P.K.; Kajdacsi, E.; Megyeri, M.; Dobo, J.; Doleschall, Z.; Futosi, K.; Timar, C.I.; Mocsai, A.; Mako, V.; Gal, P.; Cervenak, L. MASP-1 induces a unique cytokine pattern in endothelial cells: a novel link between complement system and neutrophil granulocytes (2014), PLoS ONE, 9, e87104.
[Degn 2013b] Degn, S.E.; Thiel, S.; Jensenius, J.C. Recombinant expression of the autocatalytic complement protease MASP-1 is crucially dependent on co-expression with its inhibitor, C1 inhibitor (2013), Protein Expr. Purif., 88, 173-182.
[Jenny 2015b] Jenny, L.; Ajjan, R.; King, R.; Thiel, S.; Schroeder, V. Plasma levels of mannan-binding lectin-associated serine proteases MASP-1 and MASP-2 are elevated in type 1 diabetes and correlate with glycaemic control (2015), Clin. Exp. Immunol., 180, 227-232 .
[Dang 2017] Dang, Y.F.; Shen, Y.B.; Xu, X.Y.; Wang, S.T.; Meng, X.Z.; Li, L.S.; Zhang, M.; Hu, M.Y.; Lv, L.Q.; Wang, R.Q.; Li, J.L. Mannan-binding lectin-associated serine protease-1 (MASP-1) mediates immune responses against Aeromonas hydrophila invitro and invivo in grass carp (2017), Fish Shellfish Immunol., 66, 93-102 .
[Mu 2019] Mu, L.; Yin, X.; Wu, H.; Han, K.; Wu, L.; Ding, M.; Bian, X.; Li, B.; Fu, S.; Liang, F.; Guo, Z.; Ye, J. Expression and functional characterization of a mannose-binding lectin-associated serine protease-1 (MASP-1) from Nile tilapia (Oreochromis niloticus) in host defense against bacterial infection (2019), Fish Shellfish Immunol., 91, 68-77 .
[Oroszlan 2016] Oroszlan, G.; Kortvely, E.; Szakacs, D.; Kocsis, A.; Dammeier, S.; Zeck, A.; Ueffing, M.; Zavodszky, P.; Pal, G.; Gal, P.; Dobo, J. MASP-1 and MASP-2 do not activate pro-factor D in resting human blood, whereas MASP-3 is a potential activator kinetic analysis involving specific MASP-1 and MASP-2 inhibitors (2016), J. Immunol., 196, 857-865 .
[Jenny 2015c] Jenny, L.; Dobo, J.; Gal, P.; Schroeder, V. MASP-1 of the complement system promotes clotting via prothrombin activation (2015), Mol. Immunol., 65, 398-405 .
[Jani 2016] Jani, P.K.; Schwaner, E.; Kajdacsi, E.; Debreczeni, M.L.; Ungai-Salanki, R.; Dobo, J.; Doleschall, Z.; Rigo, J.; Geiszt, M.; Szabo, B.; Gal, P.; Cervenak, L. Complement MASP-1 enhances adhesion between endothelial cells and neutrophils by up-regulating E-selectin expression (2016), Mol. Immunol., 75, 38-47 .
[Jenny 2015d] Jenny, L.; Dobo, J.; Gal, P.; Schroeder, V. MASP-1 induced clotting - the first model of prothrombin activation by MASP-1 (2015), PLoS ONE, 10, e0144633 .
[Nan 2017] Nan, R.; Furze, C.M.; Wright, D.W.; Gor, J.; Wallis, R.; Perkins, S.J. Flexibility in mannan-binding lectin-associated serine proteases-1 and -2 provides insight on lectin pathway activation (2017), Structure, 25, 364-375 .